An enzyme class
Reactions measured:
- Pyruvate + Pyridoxamine phosphate <-> Pyridoxal phosphate + D-Alanine
- Pyridoxamine phosphate + 2-Oxoglutarate <-> Pyridoxal phosphate + D-Glutamate
- 2-Oxoglutarate + Pyridoxamine <-> D-Glutamate + Pyridoxal
- L-Alanine + Pyridoxal phosphate <-> Pyruvate + Pyridoxamine phosphate

EC 2.6.1.54, pyridoxamine-phosphate transaminase (SABIO-RK enzyme)
Other names: pyridoxamine-5'-phosphate:2-oxoglutarate aminotransferase (D-glutamate-forming); pyridoxamine phosphate aminotransferase; pyridoxamine 5'-phosphate-alpha-ketoglutarate transaminase; pyridoxamine 5'-phosphate transaminase
Class: Transferases > Transferring nitrogenous groups > Transaminases (aminotransferases)